# cis-3-alkyl-4-acyloxetan-2-one decarboxylase / olefin beta-lactone synthetase
KEGG ortholog K25044
Symbol: oleBC
EC: 4.1.1.114, 6.1.3.1

[Reactions catalysed]
  cis-3-Alkyl-4-alkyloxetan-2-one <=> cis-Alkene + CO2 (R12257)

[Functional classification]
  KEGG Orthology (KO) > Not Included in Pathway or Brite > Unclassified: metabolism > Enzymes with EC numbers
  Enzymes > 4. Lyases > 4.1  Carbon-carbon lyases > 4.1.1  Carboxy-lyases > 4.1.1.114  cis-3-alkyl-4-alkyloxetan-2-one decarboxylase
  Enzymes > 6. Ligases > 6.1  Forming carbon-oxygen bonds > 6.1.3  Cyclo-ligases > 6.1.3.1  olefin beta-lactone synthetase

[Cross-references]
  COG: COG0596 COG0318
